Pathway: L-isoleucine biosynthesis
Organism: Histophilus somni (strain 2336) (Haemophilus somnus)

Class: Amino-acid biosynthesis

Sub-pathway: L-isoleucine from 2-oxobutanoate
Step 2 of 4: Ketol-acid reductoisomerase (NADP(+)), gene ilvC (HSM_1833), UniProt B0UWE8, EC 1.1.1.86
  (2R)-2,3-dihydroxy-3-methylbutanoate + NADP(+) = (2S)-2-acetolactate + NADPH + H(+) [RHEA:22068]
  (2R,3R)-2,3-dihydroxy-3-methylpentanoate + NADP(+) = (S)-2-ethyl-2-hydroxy-3-oxobutanoate + NADPH + H(+) [RHEA:13493]
  Cofactors: Mg(2+)
  Function: Involved in the biosynthesis of branched-chain amino acids (BCAA). Catalyzes an alkyl-migration followed by a ketol-acid reduction of (S)-2-acetolactate (S2AL) to yield (R)-2,3-dihydroxy-isovalerate. In the isomerase reaction, S2AL is rearranged via a Mg-dependent methyl migration to produce 3-hydroxy-3-methyl-2-ketobutyrate (HMKB). In the reductase reaction, this 2-ketoacid undergoes a metal-dependent reduction by NADPH to yield (R)-2,3-dihydroxy-isovalerate.
  Evidence for the pathway: by sequence model
Step 3 of 4: Dihydroxy-acid dehydratase, gene ilvD (HSM_0213), UniProt B0UW18, EC 4.2.1.9
  (2R)-2,3-dihydroxy-3-methylbutanoate => 3-methyl-2-oxobutanoate + H2O [RHEA:24809]
  (2R,3R)-2,3-dihydroxy-3-methylpentanoate => (S)-3-methyl-2-oxopentanoate + H2O [RHEA:27694]
  Cofactors: [2Fe-2S] cluster, Mg(2+)
  Evidence for the pathway: by sequence model
